A drug

[Properties]
  Formula: C21H23N5S
  Exact mass: 377.1674
  Mol weight: 377.51

[Efficacy]
  Anti-acne, Antipsoriatic

[Targets]
  CYP26

[Pathways of the targets]
  Retinol metabolism (hsa00830)

This drug is Talarozole (USAN/INN).
KEGG drug D09385
Also called: Rambazole (TN)

[Classification]
  Target-based classification of drugs > Enzymes > Oxidoreductases (EC1) > Cytochrome P450 > CYP26

[Comment]
  Treatment of keratinization disorders, acne and psoriasis

[Cross-references]
  CAS: 201410-53-9
  PubChem: 96026065
  ChEBI: 101854
  LigandBox: D09385
